ROX3 (SGD:S000000189)
Organism: Saccharomyces cerevisiae S288C
Type: Gene Ontology causal activity model

Annotated activities:
- ROX3 acts in positive regulation of transcription by RNA polymerase II [mutant phenotype: PMID 16452140]
- ROX3 acts in transcription open complex formation at RNA polymerase II promoter [mutant phenotype: PMID 20048049]
- ROX3 acts in negative regulation of transcription by RNA polymerase II [mutant phenotype: PMID 16452140]
- ROX3 acts in RNA polymerase II preinitiation complex assembly [mutant phenotype: PMID 15964818]
- ROX3 has transcription coactivator activity [mutant phenotype: PMID 15831453]
Other statements:
- ROX3 (located in nucleus) [direct assay: PMID 1656237]
- ROX3 (part of core mediator complex) [direct assay: PMID 9891034]